Pathway figure: How traditional Chinese medicine can prevent recurrence of common bile duct stones after endoscopic retrograde cholangiopancreatography?
Paper: How traditional Chinese medicine can prevent recurrence of common bile duct stones after endoscopic retrograde cholangiopancreatography?. Haoyu Bian, et al. Front Pharmacol. 2024;15:1363071. PMC11039848, F3

Caption: Prevention of CBDS recurrence by regulating the “gut-liver-bile acid” axis in Chinese medicine. Bile acids subjected to bacterial BSH and HSDH are reabsorbed by intestinal cells, and upon binding to FXR in hepatic cells, they affect the classical pathway in the bile acid synthesis pathway by activating the heterodimeric chaperone SHP, which in turn blocks the normal transcription of the CYP7A1 enzyme. Binding to FXR also reduces the concentration of effective bile acids by releasing FGF15/19 to form a heterodimeric complex with FGFR and β-Klotho, which in turn affects the normal transcription of CYP7A1 leading to an abnormality in the pathway of bile acid synthesis.
